Curated chemical-gene interactions, Comparative Toxicogenomics Database
Organism: Sus scrofa

Interactions in context:
- ABCB11 protein results in increased transport of the compound (PMID 21056966)
- Amoxicillin inhibits the reaction [SLCO1A2 protein results in increased uptake of the compound] (PMID 31287969)
- cefquinome inhibits the reaction [SLCO1A2 protein results in increased uptake of the compound] (PMID 31287969)
- Clarithromycin inhibits the reaction [SLCO1A2 protein results in increased uptake of the compound] (PMID 31287969)
- daidzein inhibits the reaction [SLCO1A2 protein results in increased uptake of the compound] (PMID 31287969)
- Doxycycline inhibits the reaction [SLCO1A2 protein results in increased uptake of the compound] (PMID 31287969)
- epigallocatechin gallate inhibits the reaction [SLCO1A2 protein results in increased uptake of the compound] (PMID 31287969)
- Erythromycin inhibits the reaction [SLCO1A2 protein results in increased uptake of the compound] (PMID 31287969)
- Genistein inhibits the reaction [SLCO1A2 protein results in increased uptake of the compound] (PMID 31287969)
- naringin inhibits the reaction [SLCO1A2 protein results in increased uptake of the compound] (PMID 31287969)
- Oxytetracycline inhibits the reaction [SLCO1A2 protein results in increased uptake of the compound] (PMID 31287969)
- Penicillins inhibits the reaction [SLCO1A2 protein results in increased uptake of the compound] (PMID 31287969)
- SLCO1A2 protein results in increased uptake of the compound (PMID 31287969)
- Tetracycline inhibits the reaction [SLCO1A2 protein results in increased uptake of the compound] (PMID 31287969)
- tilmicosin inhibits the reaction [SLCO1A2 protein results in increased uptake of the compound] (PMID 31287969)
- Tylosin inhibits the reaction [SLCO1A2 protein results in increased uptake of the compound] (PMID 31287969)

Effects on cell and tissue processes:
- [deoxynivalenol affects regulation of metabolic process] which results in decreased abundance of the compound, in Serum (PMID 35307453)

Compound: Taurocholic Acid (MeSH D013656)
